Curated chemical-gene interactions, Comparative Toxicogenomics Database
Organism: Homo sapiens

Interactions in context:
- the compound inhibits the reaction [Dihydrotestosterone results in increased expression of KLK2 mRNA] (PMID 20601956)
- the compound inhibits the reaction [Dihydrotestosterone results in increased expression of KLK3 mRNA] (PMID 20601956)
- the compound inhibits the reaction [Dihydrotestosterone results in increased expression of SLC45A3 mRNA] (PMID 20601956)
- the compound inhibits the reaction [Dihydrotestosterone results in increased expression of TMPRSS2 mRNA] (PMID 20601956)

Compound: merbarone (MeSH C045459)
